Schematic presentation of Nipah virus (NiV)-induced modulation of type I interferon (IFN-I) production and signaling
Recent advances in the understanding of Nipah virus immunopathogenesis and anti-viral approaches. Rodolphe Pelissier, et al. F1000Res. 2019;8:F1000 Faculty Rev-1763. PMC6798321, F2

( a) NiV infection is followed by the production of viral RNA, which activates TLR and RLR pathways in the cell, leading to the activation of IFN-I and IFN-stimulated genes (ISGs). However, several NiV proteins could interfere with this activation at different levels. NiV-V disrupts MDA5 and LGP2 stimulation and subsequent RIG-I activation . Conjointly, NiV-C protein counteracts IKKα/β dimerization, important for the activation of IRF3 and IRF7 , while NiV-W protein prevents nuclear transport of phosphorylated IRF3/7 dimers . In addition, NiV-V protein inhibits RIG-I activation and its signaling pathway by binding to its caspase activation and recruitment domain (CARD) following anterior binding to TRIM25 that prevents further RIG-I ubiquitination . Finally, experiments using a live virus NiV deficient in M gene expression highlighted the effect of NiV-M in the degradation of TRIM6 and disruption of IKKε ubiquitination (Ub), oligomerization, and subsequent phosphorylation (P) by preventing synthesis of K48-linked unanchored polyubiquitin chains . ( b) NiV-induced production of IFN-I leads to the stimulation of IFN-I receptor (IFNAR) and subsequent anti-viral signaling, which could be disrupted by several NiV proteins. NiV-N could inhibit nuclear import of STAT1/2 dimer , while NiV-M triggers degradation of TRIM6 and disrupts subsequent IKKε, TBK1, and STAT1/2 phosphorylation , as described in (a). In addition, experiments using live virus demonstrated that NiV-P and V could interfere with STAT1 and STAT2 phosphorylation , while NiV-W prevents their nuclear exportation . Those mechanisms, combined, constitute the immune evasion strategy displayed during NiV infection, allowing an efficient host invasion. Inhibitory mechanisms presented by underlined NiV proteins correspond to studies published after 2016.

Text mining of the figure suggests these Homo sapiens genes: STAT1, TLR3, TRIM6, TLR8, TLR7, RIGI, MAVS, TBK1, TRIM25, IRF3, IRF7
